Cerebellum morphogenesis enabled by srpk3 Drer
Organism: Danio rerio
Type: Gene Ontology causal activity model
Gene products: srpk3

Activities:
1. activity of srpk3 [PMID 39073169]
   is causally upstream of or within cerebellum morphogenesis [PMID 39073169]